Reaction catalysed:
- (2E,6E)-farnesyl diphosphate = pentalenene + diphosphate
Rhea reactions: (2E,6E)-farnesyl diphosphate = pentalenene + diphosphate (RHEA:18081)
Cofactors recorded on its proteins: Mg(2+) (4)
Pathways recorded on its proteins:
- Sesquiterpene biosynthesis; pentalenene biosynthesis; pentalenene from farnesyl diphosphate (2)
- Antibiotic biosynthesis; pentalenolactone biosynthesis (2)
- Antibiotic biosynthesis; neopentalenolactone biosynthesis (1)

Swiss-Prot proteins (4 in 4 organisms):
- Postia placenta (strain ATCC 44394 / Madison 698-R) (Brown rot fungus) (Poria monticola): STS-14 (A0A348B788)
- Streptomyces arenae: pntA (E3VWJ0)
- Streptomyces avermitilis (strain ATCC 31267 / DSM 46492 / JCM 5070 / NBRC 14893 / NCIMB 12804 / NRRL 8165 / MA-4680): ptlA (Q82IY4)
- Streptomyces exfoliatus (Streptomyces hydrogenans): penA (Q55012)

This is EC 4.2.3.7, pentalenene synthase.
Other names: pentalenene synthetase
Class: Lyases (EC 4.-.-.-) > Carbon-oxygen lyases (EC 4.2.-.-) > Acting on phosphates (EC 4.2.3.-)
Comments:
- Isolated from Streptomyces avermitilis.
- The enzyme is involved in the biosynthesis of pentalenolactone and related antibiotics.
- The 9si hydrogen of farnesyl diphosphate undergoes a 1,2-hydride shift where it becomes the 1alpha hydrogen of pentalenene.
- Formerly EC 4.6.1.5.
